Irx6 (MGI:MGI:1927642)
GO-CAM causal activity model. Organism: Mus musculus.

Annotated activities:
- Irx6 has DNA-binding transcription activator activity, RNA polymerase II-specific; input Rcvrn [direct assay: PMID 23172916]
- Irx6 has DNA-binding transcription repressor activity, RNA polymerase II-specific; input Vsx1 [direct assay: PMID 23172916]
- Irx6 has DNA-binding transcription repressor activity, RNA polymerase II-specific; input Tacr3 [direct assay: PMID 23172916]
- Irx6 acts causally upstream of or within retinal bipolar neuron differentiation [mutant phenotype: PMID 23172916]
- Irx6 acts causally upstream of or within negative regulation of DNA-templated transcription (input Vsx1) [direct assay: PMID 23172916]
- Irx6 acts causally upstream of or within retina layer formation [mutant phenotype: PMID 23172916]
- Irx6 acts causally upstream of or within positive regulation of DNA-templated transcription (input Rcvrn) [direct assay: PMID 23172916]
- Irx6 acts causally upstream of or within detection of visible light [mutant phenotype: PMID 23172916]
- Irx6 acts causally upstream of or within negative regulation of DNA-templated transcription (input Tacr3) [direct assay: PMID 23172916]